EC 1.14.14.21: dibenzothiophene monooxygenase (BRENDA) (part 1 of 2)
Reaction: dibenzothiophene + 2 FMNH2 + 2 O2 = dibenzothiophene-5,5-dioxide + 2 FMN + 2 H2O
Class: Oxidoreductases > Acting on paired donors, with incorporation or reduction of molecular oxygen > With reduced flavin or flavoprotein as one donor, and incorporation of one atom of oxygen into the other donor
Synonyms: BdsC, benzothiophene monooxygenase, BT monooxygenase, cofactor-requiring dibenzothiophene monooxygenase, DBT monooxygenase, DBT-MO, DBT-monooxygenase, dibenzothiophene monooxygenase, dszC, TdsC
MetaCyc pathways: dibenzothiophene desulfurization

Protein:
- Gordonia sp., Gordonia sp. F.5.25.8 [Santos 2006]
- gene bdsC; Bacillus subtilis, Bacillus subtilis WU-S2B [Ohshiro 2009, Ohshiro 2005]
- gene dszC; Mycolicibacterium phlei, Mycolicibacterium phlei GTIS10, Rhodococcus erythropolis, Rhodococcus erythropolis IGTS8 / ATCC 53968 [Kayser 2002, Xi 1997, Zhang 2014]
- isolate SA11, gene dszC; isolate SA31, gene dszC; Rhodococcus sp. [Mohamed 2015]
- isolate SA21, gene dszC; Stenotrophomonas sp. [Mohamed 2015]
- bdsC (Q8GRC5) (gene bdsC); Bacillus subtilis, Bacillus subtilis WU-S2B [Furuya 2004]
- dszC (A0A0C6DRW4); Rhodococcus erythropolis, Rhodococcus erythropolis D-1 [Ohshiro 2004]
- dszC (A0A0C6DRW4) (gene dszC); Rhodococcus erythropolis, Rhodococcus erythropolis D-1 [Matsubara 2001, Ohshiro 2002, Ohshiro 2000, Guan 2015, Izumi 2001]
- dszC (A0A0C6DRW4) (i.e. D-1, gene dszC); Rhodococcus erythropolis, Rhodococcus erythropolis DS-3 [Duan 2013]
- dszC (A0A0C6DRW4) (i.e. strain DS-3, gene dszC); Rhodococcus erythropolis, Rhodococcus erythropolis D-1 [Li 2007]
- dszC (A0SWL2) (gene dszC); Rhodococcus erythropolis, Rhodococcus erythropolis IGTS8 / ATCC 53968 [Park 2004, Gray 1996]
- dszC (A0SWL2) (strain IGTS8, differs only in two positions from strain KA2-5-1 sequence; gene dszC); Rhodococcus erythropolis, Rhodococcus erythropolis KA2-5-1 [Kobayashi 2000]
- dszC (B2CML6) (gene dszC); Mycobacterium goodii, Mycobacterium goodii X7B [Li 2009]
- dszC (P54998) (gene sox/dszC); Rhodococcus sp., Rhodococcus sp. IGTS8 [Lei 1996]
- dszC (Q3HSE4) (gene dszC); Rhodococcus sp., Rhodococcus sp. IIPS7 [Gupta 2007]
- dszC (Q6WNP1) (gene dszC); Rhodococcus sp., Rhodococcus sp. XP [Liu 2014]
- tdsC (Q9LBX2); Paenibacillus sp., Paenibacillus sp. A11-2 [Konishi 2003]
- tdsC (Q9LBX2) (gene tdsC); Paenibacillus sp., Paenibacillus sp. A11-2 [Ishii 2000]
- U3GN22 (gene dszC); Rhodococcus sp., Rhodococcus sp. Eu-32 [Akhtar 2015]

Natural substrates and products:
- FMN:NADPH oxidoreductase from Vibrio harveyi complements activities of purified DszA and DszC proteins. DszA and DszC are oxygenase units that do not use NAD(P)H directly, but instead use FMNH2 from a FMN:NADPH oxidoreductase for oxygenation. The oxygenase and oxidoreductase units do not interact but exchange electrons, overview. Purified DszC or DszA proteins exhibit no activity in presence of 10 mM FMN, 5 mM NADPH, oxygen, and organosulfur substrates; Rhodococcus erythropolis, Rhodococcus erythropolis IGTS8 / ATCC 53968 [Xi 1997]
- strain KA2-5-1 desulfurizes a variety of alkyl dibenzothiophenes through the specific cleavage of their C-S bonds. In addition, strain KA2-5-1 also attacks alkyl benzothiophenes in a C-S-bond-targeted fashion, substrate specificity overview; Rhodococcus erythropolis, Rhodococcus erythropolis KA2-5-1 [Kobayashi 2000]
- the dszC gene encodes DBT monooxygenase, which catalyzes the conversion of dibenzothiophene to dibenzothiophene sulfone; Mycolicibacterium phlei, Mycolicibacterium phlei GTIS10 [Kayser 2002]
- 2,8-dimethyldibenzothiophene + 2 FMNH2 + 2 O2 -> 2,8-dimethyldibenzothiophene-5,5-dioxide + 2 FMN + 2 H2O; Rhodococcus erythropolis, Rhodococcus erythropolis KA2-5-1 [Kobayashi 2000]
- 2-ethyldibenzothiophene + 2 FMNH2 + 2 O2 -> 2-ethyldibenzothiophene-5,5-dioxide + 2 FMN + 2 H2O; Rhodococcus erythropolis, Rhodococcus erythropolis KA2-5-1 [Kobayashi 2000]
- 3,4,6,7-tetramethyldibenzothiophene + 2 FMNH2 + 2 O2 -> 3,4,6,7-tetramethyldibenzothiophene-5,5-dioxide + 2 FMN + 2 H2O; Rhodococcus erythropolis, Rhodococcus erythropolis KA2-5-1 [Kobayashi 2000]
- 3,4,6-trimethyldibenzothiophene + 2 FMNH2 + 2 O2 -> 3,4,6-trimethyldibenzothiophene-5,5-dioxide + 2 FMN + 2 H2O; Rhodococcus erythropolis [Kobayashi 2000]
- 3-ethyldibenzothiophene + 2 FMNH2 + 2 O2 -> 3-ethyldibenzothiophene-5,5-dioxide + 2 FMN + 2 H2O; Rhodococcus erythropolis [Kobayashi 2000]
- 4,6-dimethyldibenzothiophene + 2 FMNH2 + 2 O2 -> 4,6-dimethyldibenzothiophene-5,5-dioxide + 2 FMN + 2 H2O; Rhodococcus erythropolis [Kobayashi 2000]
- 4-methyldibenzothiophene + 2 FMNH2 + 2 O2 -> 4-methyldibenzothiophene-5,5-dioxide + 2 FMN + 2 H2O; Rhodococcus erythropolis [Kobayashi 2000]
- benzothiophene + 2 FMNH2 + 2 O2 -> benzothiophene-5,5-dioxide + 2 FMN + 2 H2O; Rhodococcus erythropolis [Kobayashi 2000]
- dibenzothiophene + 2 FMNH2 + 2 O2 -> dibenzothiophene-5,5-dioxide + 2 FMN + 2 H2O; Rhodococcus erythropolis, Rhodococcus erythropolis D-1, Mycolicibacterium phlei, Mycolicibacterium phlei GTIS10, Gordonia sp., Gordonia sp. F.5.25.8, Rhodococcus erythropolis IGTS8 / ATCC 53968, Mycobacterium goodii, Mycobacterium goodii X7B, Bacillus subtilis, Bacillus subtilis WU-S2B, Rhodococcus sp., Rhodococcus sp. IIPS7, Rhodococcus sp. Eu-32, Stenotrophomonas sp. [Matsubara 2001, Ohshiro 2004, Ohshiro 2002, Kayser 2002, Santos 2006, Xi 1997, Li 2009, Ohshiro 2009, Gupta 2007, Akhtar 2015, Guan 2015, Mohamed 2015, Ohshiro 2005, Izumi 2001]
- dibenzothiophene + 2 FMNH2 + 2 O2 -> dibenzothiophene-5,5-dioxide + 2 FMN + 2 H2O (best substrate); Rhodococcus erythropolis [Kobayashi 2000]
- dibenzothiophene + 2 FMNH2 + 2 O2 -> dibenzothiophene-5,5-dioxide + 2 FMN + 2 H2O (overall reaction); Paenibacillus sp., Paenibacillus sp. A11-2, Rhodococcus sp., Rhodococcus sp. IGTS8, Rhodococcus erythropolis, Rhodococcus erythropolis IGTS8 / ATCC 53968, Rhodococcus sp. XP [Ishii 2000, Lei 1996, Gray 1996, Liu 2014, Zhang 2014]
- dibenzothiophene + FMNH2 + O2 -> dibenzothiophene-5-oxide + FMN + H2O; Paenibacillus sp., Paenibacillus sp. A11-2, Rhodococcus sp., Rhodococcus sp. IGTS8, Rhodococcus erythropolis, Rhodococcus erythropolis IGTS8 / ATCC 53968, Rhodococcus sp. XP [Ishii 2000, Lei 1996, Gray 1996, Liu 2014, Zhang 2014]
- dibenzothiophene-5,5-dioxide + 2 FMNH2 + O2 -> 2'-hydroxybiphenyl-2-sulfinate + 2 FMN + H2O; Rhodococcus erythropolis, Rhodococcus erythropolis IGTS8 / ATCC 53968 [Park 2004]
- dibenzothiophene-5-oxide + FMNH2 + O2 -> dibenzothiophene-5,5-dioxide + FMN + H2O; Paenibacillus sp., Paenibacillus sp. A11-2, Rhodococcus sp., Rhodococcus sp. IGTS8, Rhodococcus erythropolis, Rhodococcus erythropolis IGTS8 / ATCC 53968, Rhodococcus sp. XP [Ishii 2000, Lei 1996, Gray 1996, Liu 2014, Zhang 2014]

Substrates and products:
- analysis of the coupled reaction of DszC with the purified NADPH-preferring flavin reductase from Paenibacillus polymyxa A-1, overview; Rhodococcus erythropolis, Rhodococcus erythropolis D-1 [Ohshiro 2002]
- coupled assay with endogenous NADH-dependent flavin reductase, EC 1.5.1.36; Rhodococcus erythropolis, Rhodococcus erythropolis D-1 [Matsubara 2001]
- coupled reaction with flavin reductase (TdsD) from thermophilic Paenibacillus sp. strain A11-2. Substrate specificity, overview. No activity with 4,6-di-n-propyl-DBT, 4,6-di-n-butyl-DBT, carbazole, dibenzofuran, fluorene, biphenyl, DBT sulfone, benzothiophene, and naphthothiophene; Bacillus subtilis, Bacillus subtilis WU-S2B [Ohshiro 2005]
- dibenzothiophene sulfoxide and sulfone obtain their oxygen atom(s) from molecular oxygen rather than water in their formation from dibenzothiophene, isotope labeling. The enzyme also utilizes benzyl sulfide and benzyl sulfoxide as substrates, it is a sulfide/sulfoxide monooxygenase. A flavin reductase FRP coupled assay; Rhodococcus sp., Rhodococcus sp. IGTS8 [Lei 1996]
- no or poor activity with 3,4-benzo-dibenzothiophene, biphenyl, carbazole, dibenzofuran, and fluorene, substrate specificity, overview. Interaction with purified flavin reductase from the non-DBT-desulfurizing bacterium, Paenibacillus polymyxa A-1, with DszC; Rhodococcus erythropolis, Rhodococcus erythropolis D-1 [Ohshiro 2000]
- purified enzyme DszC couples in the reaction with a flavin reductase purified from Bacillus sp. strain DSM411, the flavin reductase reacts with FMN and NADH, but also with NADPH and FAD to a lesser extent; Rhodococcus erythropolis, Rhodococcus erythropolis D-1 [Ohshiro 2004]
- reduced FMN reacts with an oxygen molecule at C4a position of the isoalloxazine ring, producing the C4a-(hydro)peroxyflavin intermediate which is stabilized by residues H391 and S163. H391 may contribute to the formation of the C4a-(hydro)peroxyflavin by acting as a proton donor to the proximal peroxy oxygen, and it might also be involved in the protonation process of the C4a-(hydro)xyflavin, substrate binding and mechanism, molecular docking; Rhodococcus sp., Rhodococcus sp. XP [Liu 2014]
- substrate specificity of enzyme TsdC with dibenzothiophene derivatives and benzothiophene derivatives, overview. No or poor activity with 4,6-dipropyldibenzothiophene, 4,6-dibutyldibenzothiophene, and 1-methyldibenzothiophene; Paenibacillus sp., Paenibacillus sp. A11-2 [Konishi 2003]
- the enzyme utilizes aromatic compounds, not having sulfur atoms, as substrates. It acts on indole, converting it to indoxyl and isatin, and its derivatives to form indigoid pigments, and also utilizes indoline and phenoxazine. Indigo derivative formation by BdsC using methylindoles as substrates. Enzyme BdsC exhibits activity toward benzothiophene derivatives but not benzothiophene itself showing a wide reactivity toward aromatic compounds. To measure BdsC activity, flavin reductase (DszD) from another desulfurizing species, Rhodococcus erythropolis strain D-1, is used. Sulfone formations, product analysis by GC-MS; Bacillus subtilis, Bacillus subtilis WU-S2B [Ohshiro 2009]
- the purified monooxygenase, encoded by dszC of KA2-5-1, converts benzothiophene and dibenzothiophene into benzothiophene sulfone and dibenzothiophene sulfone, respectively, with the aid of an NADH-dependent oxidoreductase, substrate specificity overview; Rhodococcus erythropolis, Rhodococcus erythropolis KA2-5-1 [Kobayashi 2000]
- the recombinant enzyme is able to utilize either FMNH2 or FADH2 when coupled with a flavin reductase that reduces either FMN or FAD. Autocatalytic oxidation of reduced flavins, overview; Mycobacterium goodii, Mycobacterium goodii X7B [Li 2009]
- 1-methyldibenzothiophene + 2 FMNH2 + 2 O2 -> 1-methyldibenzothiophene-5,5-dioxide + 2 FMN + 2 H2O; Bacillus subtilis [Ohshiro 2005]
- 2,7-diethylbenzothiophene + FMNH2 + O2 -> ? (13% of the activity with dibenzothiophene); Bacillus subtilis, Bacillus subtilis WU-S2B [Ohshiro 2009]
- 2,8-dimethyldibenzothiophene + 2 FMNH2 + 2 O2 -> 2,8-dimethyldibenzothiophene-5,5-dioxide + 2 FMN + 2 H2O; Bacillus subtilis, Bacillus subtilis WU-S2B [Ohshiro 2005]
- 2,8-dimethyldibenzothiophene + 2 FMNH2 + 2 O2 -> 2,8-dimethyldibenzothiophene-5,5-dioxide + 2 FMN + 2 H2O (129% of the activity with dibenzothiophene); Rhodococcus erythropolis, Rhodococcus erythropolis D-1 [Ohshiro 2000]
- 2,8-dimethyldibenzothiophene + 2 FMNH2 + 2 O2 -> 2,8-dimethyldibenzothiophene-5,5-dioxide + 2 FMN + 2 H2O (best substrate); Rhodococcus erythropolis, Rhodococcus erythropolis D-1 [Izumi 2001]
- 2-ethylbenzothiophene + FMNH2 + O2 -> ? (28% of the activity with dibenzothiophene); Bacillus subtilis, Bacillus subtilis WU-S2B [Ohshiro 2009]
- 2-methylbenzothiophene + FMNH2 + O2 -> ? (209% of the activity with dibenzothiophene); Bacillus subtilis, Bacillus subtilis WU-S2B [Ohshiro 2009]
- 2-methyldibenzothiophene + 2 FMNH2 + 2 O2 -> 2-methyldibenzothiophene-5,5-dioxide + 2 FMN + 2 H2O; Paenibacillus sp., Bacillus subtilis [Konishi 2003, Ohshiro 2005]
- 3,4-benzo-dibenzothiophene + 2 FMNH2 + 2 O2 -> 3,4-benzo-dibenzothiophene-5,5-dioxide + 2 FMN + 2 H2O; Bacillus subtilis [Ohshiro 2005]
- 3,4-benzo-dibenzothiophene + 2 FMNH2 + 2 O2 -> 3,4-benzo-dibenzothiophene-5,5-dioxide + 2 FMN + 2 H2O (low activity); Rhodococcus erythropolis, Rhodococcus erythropolis D-1 [Izumi 2001]
- 3-methylbenzothiophene + 2 FMNH2 + 2 O2 -> 3-methylbenzothiophene-1,1-dioxide + 2 FMN + 2 H2O; Paenibacillus sp. [Konishi 2003]
- 3-methylbenzothiophene + FMNH2 + O2 -> ? (less than 10% of the activity with dibenzothiophene); Bacillus subtilis [Ohshiro 2009]
- 3-methyldibenzothiophene + 2 FMNH2 + 2 O2 -> 3-methyldibenzothiophene-5,5-dioxide + 2 FMN + 2 H2O; Paenibacillus sp., Bacillus subtilis [Konishi 2003, Ohshiro 2005]
- 4,6-diethyldibenzothiophene + 2 FMNH2 + 2 O2 -> 4,6-diethyldibenzothiophene-5,5-dioxide + 2 FMN + 2 H2O; Paenibacillus sp., Bacillus subtilis [Konishi 2003, Ohshiro 2005]
- 4,6-dimethyldibenzothiophene + 2 FMNH2 + 2 O2 -> 4,6-dimethyldibenzothiophene-5,5-dioxide + 2 FMN + 2 H2O; Bacillus subtilis, Bacillus subtilis WU-S2B, Rhodococcus erythropolis, Rhodococcus erythropolis D-1 [Ohshiro 2005, Izumi 2001]
- 4,6-dimethyldibenzothiophene + 2 FMNH2 + 2 O2 -> 4,6-dimethyldibenzothiophene-5,5-dioxide + 2 FMN + 2 H2O (52% of the activity with dibenzothiophene); Rhodococcus erythropolis, Rhodococcus erythropolis D-1 [Ohshiro 2000]
- 4,6-dimethyldibenzothiophene + 2 FMNH2 + 2 O2 -> 4,6-dimethyldibenzothiophene-5,5-dioxide + 2 FMN + 2 H2O (low activity); Paenibacillus sp., Paenibacillus sp. A11-2 [Konishi 2003]
- 4-methyldibenzothiophene + 2 FMNH2 + 2 O2 -> 4-methyldibenzothiophene-5,5-dioxide + 2 FMN + 2 H2O; Bacillus subtilis, Bacillus subtilis WU-S2B [Ohshiro 2005]
- 4-methyldibenzothiophene + 2 FMNH2 + 2 O2 -> 4-methyldibenzothiophene-5,5-dioxide + 2 FMN + 2 H2O (low activity); Paenibacillus sp., Paenibacillus sp. A11-2 [Konishi 2003]
- 5-methylbenzothiophene + 2 FMNH2 + 2 O2 -> 5-methylbenzothiophene-5,5-dioxide + 2 FMN + 2 H2O; Paenibacillus sp. [Konishi 2003]
- 5-methylbenzothiophene + FMNH2 + O2 -> ? (33% of the activity with dibenzothiophene); Bacillus subtilis [Ohshiro 2009]
- 7-ethylbenzothiophene + FMNH2 + O2 -> ? (less than 10% of the activity with dibenzothiophene); Bacillus subtilis [Ohshiro 2009]
- benzothiophene + 2 FMNH2 + 2 O2 -> benzothiophene-5,5-dioxide + 2 FMN + 2 H2O (best substrate); Paenibacillus sp., Paenibacillus sp. A11-2 [Konishi 2003]
- dibenzothiophene + 2 FADH2 + 2 O2 -> dibenzothiophene-5,5-dioxide + 2 FAD + 2 H2O; Mycobacterium goodii, Mycobacterium goodii X7B [Li 2009]
- dibenzothiophene + 2 FMNH2 + 2 O2 -> dibenzothiophene-5,5-dioxide + 2 FMN + 2 H2O; Rhodococcus erythropolis, Rhodococcus erythropolis D-1 [Ohshiro 2000, Kobayashi 2000]
- dibenzothiophene + 2 FMNH2 + 2 O2 -> dibenzothiophene-5,5-dioxide + 2 FMN + 2 H2O (high activity); Rhodococcus erythropolis, Rhodococcus erythropolis D-1 [Izumi 2001]
- dibenzothiophene + 2 FMNH2 + 2 O2 -> dibenzothiophene-5,5-dioxide + 2 FMN + 2 H2O (low reactivity of TdsC toward dibenzothiophene at high substrate concentrations); Paenibacillus sp., Paenibacillus sp. A11-2 [Konishi 2003]
- dibenzothiophene + 2 reduced riboflavin + 2 O2 -> dibenzothiophene-5,5-dioxide + 2 riboflavin + 2 H2O (overall reaction, low activity with riboflavin); Rhodococcus sp., Rhodococcus sp. IGTS8 [Lei 1996]
- thioxanthen-9-one + 2 FMNH2 + 2 O2 -> ?; Bacillus subtilis, Rhodococcus erythropolis [Ohshiro 2005, Izumi 2001]
- thioxanthen-9-one + FMNH2 + O2 -> ? (45% of the activity with dibenzothiophene); Rhodococcus erythropolis, Rhodococcus erythropolis D-1 [Ohshiro 2000]

Cofactors:
- FAD and lumiflavin have only weak activity as reducing agents; Paenibacillus sp. [Konishi 2003]
- FMN oxidoreductase TdsD, a NADH-dependent FMN oxidoreductase, absolutely required for TdsC activity, maximum activity is obtained at a TdsD/TdsC molar ratio of 0.5, no activity in the absence of TdsD; Paenibacillus sp. [Konishi 2003]
- flavin reductaseFRP is essentially required for enzyme activity providing reduction equivalents, Vibrio harveyi FRP produces FMNH2 at the expense of NADPH and is used to provide FMNH2 for the enzymatic reaction; Rhodococcus sp. [Lei 1996]
- flavin specificity, overview. No activity with FADH2; Rhodococcus sp. [Lei 1996]
- no direct activity with NAD(P)H; Rhodococcus erythropolis [Xi 1997]
- the enzyme requires NADH, FMNH2, oxygen, and the aid of NADH-FMN oxidoreductase to catalyze the conversion of dibenzothiophene; Rhodococcus erythropolis [Park 2004]
- the flavin reductase, EC 1.5.1.36, from Rhodococcus erythropolis strain D-1 grown in a medium containing dibenzothiophene as the sole source of sulfur is essential for the reactions of the two monooxygenases DszC and DszA in vivo. The purified flavin reductase contains no chromogenic cofactors and has a molecular mass of 86 kDa and four identical 22-kDa subunits. The enzyme catalyzes NADH-dependent reduction of flavin mononucleotide, FMN. The flavin reductase does not catalyze reduction of any nitroaromatic compound; Rhodococcus erythropolis [Matsubara 2001]
- the recombinant enzyme is able to utilize either FMNH2 or FADH2 when coupled with a flavin reductase that reduces either FMN or FAD; Mycobacterium goodii [Li 2009]
- FADH2; Mycobacterium goodii [Li 2009]
- FMNH2; Rhodococcus erythropolis, Mycolicibacterium phlei, Paenibacillus sp., Gordonia sp., Mycobacterium goodii, Rhodococcus sp., Bacillus subtilis [Matsubara 2001, Ohshiro 2004, Ohshiro 2002, Kayser 2002, Konishi 2003, Santos 2006, Ishii 2000, Li 2009, Ohshiro 2000, Akhtar 2015, Mohamed 2015, Ohshiro 2005, Park 2004, Gray 1996, Zhang 2014]
- FMNH2 (enzyme DszC-FMN crystal structure analysis, FMN-binding site, binding structure and mechanism, modeling, overview); Rhodococcus erythropolis [Guan 2015]
- FMNH2 (reduced FMN reacts with an oxygen molecule at C4a position of the isoalloxazine ring, producing the C4a-(hydro)peroxyflavin intermediate which is stabilized by residues H391 and S163. H391 may contribute to the formation of the C4a-(hydro)peroxyflavin by acting as a proton donor to the proximal peroxy oxygen, and it might also be involved in the protonation process of C4a-(hydro)peroxyflavin, molecular docking simulation and modeling, overview); Rhodococcus sp. [Liu 2014]
- FMNH2 (the enzyme binds one flavin mononucleotide or reduced flavin mononucleotide (FMNH2) per 90,200-Da homodimer, and FMNH2 is an essential cosubstrate for its activity); Rhodococcus sp. [Lei 1996]
- FMNH2 (the reduced form of flavin serves as a substrate of DszC); Rhodococcus erythropolis [Xi 1997]
- NADH; Paenibacillus sp., Rhodococcus erythropolis [Konishi 2003, Park 2004]
- NADH (DszD is responsible for supplying reducing equivalents in the form of FMNH2 to the monooxygenase DszC); Rhodococcus erythropolis [Zhang 2014]
- NADH (the enzyme does not directly react with NADH, but uses the activity of the FMN:NADH oxidoreductase, DszD); Rhodococcus erythropolis [Gray 1996]
- NADPH (can substitute for NADH to some extent); Paenibacillus sp. [Konishi 2003]
- riboflavin (low activity); Rhodococcus sp. [Lei 1996]

Metals and ions:
- a metal ion might be involved in DszC activity; Rhodococcus erythropolis [Ohshiro 2000]
- the enzyme does not contain Fe2+ or Zn2+, no stimulation by Fe3+, Fe2+, or Cu2+, enzyme DszC does not require a metal cofactor; Rhodococcus erythropolis [Gray 1996]

Activators (+):
- NADPH-preferring flavin reductase from Paenibacillus polymyxa A-1 increases the catalytic activity of enzyme DszC 3.5fold compared to the activity with Rhodococcus erythropolis strain D-1 flavin reductase. The flavin reductase from Vibrio harveyi is also stimulating. Analysis and comparison of flavin reductase and DBT monooxygenase activity with purified DszC and cell-free extracts from several non-DBT-desulfurizing microorganisms, overview. In the microbial DBT desulfurization, flavin reductase from the non-DBT-desulfurizing bacterium is superior to that from the DBT-desulfurizing bacterium, The flavin reductase is best active with FMN, but also with FAD, riboflavin, and nitrofurazone; Rhodococcus erythropolis [Ohshiro 2002]
- flavin reductase (DszD) is essential for the enzyme activity of DszC; Rhodococcus erythropolis [Ohshiro 2000]
- FAD (stimulates enzyme DszC activity significantly at 0.01 mM, best at 0.035 mM); Mycobacterium goodii [Li 2009]
- FMN (stimulates enzyme DszC activity significantly at 0.001 mM, best at 0.005 mM); Mycobacterium goodii [Li 2009]

Inhibitors (-):
- no inhibition by EDTA; Rhodococcus erythropolis [Gray 1996]
- thiol reagents and metal chelators inhibit the enzyme activity; Rhodococcus erythropolis [Ohshiro 2000]
- 1,10-phenanthroline; Bacillus subtilis [Ohshiro 2005]
- 1,10-phenanthroline (complete inhibition at 1 mM); Paenibacillus sp. [Konishi 2003]
- 2,2'-dithiobis(5-nitropyridine); Bacillus subtilis [Ohshiro 2005]
- 4-chloromercuribenzoate; Bacillus subtilis [Ohshiro 2005]
- 4-chloromercuribenzoic acid; Rhodococcus erythropolis [Ohshiro 2000]
- 5,5'-dithio-bis-2-nitrobenzoic acid (94% inhibition at 0.5 mM); Paenibacillus sp. [Konishi 2003]
- 8-Quinolinol; Bacillus subtilis [Ohshiro 2005]
- Ag+; Bacillus subtilis [Ohshiro 2005]
- CaCl2 (16% inhibition at 1 mM); Paenibacillus sp. [Konishi 2003]
- CoCl2 (74% inhibition at 1 mM); Paenibacillus sp. [Konishi 2003]
- Cu2+; Bacillus subtilis [Ohshiro 2005]
- CuCl2 (complete inhibition at 1 mM); Paenibacillus sp. [Konishi 2003]
- diethyldithiocarbamate; Bacillus subtilis [Ohshiro 2005]
- EDTA (68% inhibition at 1 mM); Paenibacillus sp. [Konishi 2003]
- FAD (the flavin at high concentrations inhibits the activity of DszC due to autocatalytic oxidation of reduced flavin, formation of H2O2); Mycobacterium goodii [Li 2009]
- FMN (the flavin at high concentrations inhibits the activity of DszC due to autocatalytic oxidation of reduced flavin, formation of H2O2); Mycobacterium goodii [Li 2009]
- Hg2+; Bacillus subtilis [Ohshiro 2005]
- iodoacetate (46% inhibition at 1 mM); Paenibacillus sp. [Konishi 2003]
- MnCl2 (66% inhibition at 1 mM); Paenibacillus sp. [Konishi 2003]
- N-ethylmaleimide (98% inhibition at 1 mM); Paenibacillus sp. [Konishi 2003]
- p-chloromercuribenzoic acid (complete inhibition at 0.5 mM); Paenibacillus sp. [Konishi 2003]
- ZnCl2 (complete inhibition at 1 mM); Paenibacillus sp. [Konishi 2003]

KM:
- 0.36 mM for benzothiophene (pH 7.0, 55°C); Paenibacillus sp. [Konishi 2003]

Specific activity:
- 133 µmol/min/mg (purified enzyme, pH 7.0, 30°C); Rhodococcus erythropolis [Ohshiro 2000]
- 163.2 µmol/min/mg (purified recombinant enzyme, pH 7.0, 50°C); Bacillus subtilis [Ohshiro 2005]
- 18.6 µmol/min/mg (purified enzyme, pH 7.0, 55°C); Paenibacillus sp. [Konishi 2003]
- 3-8 µmol/min/mg (purified recombinant enzyme, pH 7.0, 30°C); Rhodococcus sp. [Gupta 2007]
- 84.2 µmol/min/mg (purified native enzyme, pH 7.0, 50°C); Bacillus subtilis [Ohshiro 2005]

Function:
- C-terminal DBT-binding site by using a molecular docking simulation that simultaneously docks the FMN cofactor and DBT substrate to an apo-DszC structure, role of the C terminus in catalysis; Rhodococcus erythropolis [Guan 2015]
- flavin reductase (DszD) is essential for the enzyme activity of DszC; Rhodococcus erythropolis [Ohshiro 2000]
- the C-terminus (410-417) of enzyme DszC, which is located in the interior of the protein, is important for the stabilization of the active conformation of the substrate-binding pocket and the tetrameric state and plays a significant role in the catalytic activity of the enzyme. The residues around the site are conserved: Tyr96, Asn129, Phe161, Ser163, Trp205, Ser215, Phe250, and His391; Rhodococcus erythropolis [Zhang 2014]
- two distinct conformations occur in the flexible lid loops adjacent to the active site (residue 280-295, between helix alpha9 and alpha10), that are named open and closed state, respectively, and might show the status of the free and ligand-bound DszC; Rhodococcus sp. [Liu 2014]
- evolution (DszC with specificity for FMN makes a unique member of the flavin monooxygenase family); Rhodococcus sp. [Liu 2014]
- evolution (sequence analysis indicates that DszC is similar to the C2 component of p-hydroxyphenylacetate hydroxylase from Acinetobacter baumannii, which can use both FADH2 and FMNH2 as substrates. The monooxygenase components might be divided into three subclasses: the strictly FMNH2-utilizing subclass, the strictly FADH2-utilizing subclass, and the FMNH2 and FADH2 both-utilizing subclass. DszC has the acyl-CoA dehydrogenase folding and experimentally proves to be able to use both FMNH2 and FADH2 as the substrate, therefore, DszC belongs to the FMNH2 and FADH2 both utilizing subclass, phylogenetic analysis of monooxygenase components of the two-component flavin-dependent monooxygenases); Mycobacterium goodii [Li 2009]
- malfunction (site-directed mutagenesis study shows that mutations in the residues involved either in catalysis or in flavin or substrate-binding result in a complete loss of enzyme activity, suggesting that the accurate positions of flavin and substrate are crucial for the enzyme activity); Rhodococcus sp. [Liu 2014]
- metabolism (DBT monooxygenase from Rhodococcus erythropolis is involved in the first step of the 4S pathway. Dibenzothiophene and its derivatives are resistant to the hydrodesulfurization method often used in industry, but they are susceptible to enzymatic desulfurization via the 4S pathway); Rhodococcus erythropolis [Zhang 2014]
- metabolism (dibenzothiophene is converted to 2'-hydroxybiphenyl-2-sulfinate by ec1.14.14.21 and 1.14.14.22 in strain F.5.25.8, and the 2'-hydroxybiphenyl-2-sulfinate concentration does not decrease during the stationary phase. Although the production of 2'-hydroxybiphenyl-2-sulfinate appears to proceed in parallel with the increase in biomass, the relationship between the decrease in dibenzothiophene and increase in 2'-hydroxybiphenyl-2-sulfinate does not seem stoichiometric due to the volatile nature of 2'-hydroxybiphenyl-2-sulfinate); Gordonia sp. [Santos 2006]
- metabolism (dibenzothiophene monooxygenase is the first enzyme involved in the degradation of dibenzothiophene); Rhodococcus sp. [Gupta 2007]
- metabolism (strain IGTS8 has the ability to convert dibenzothiophene to 2-hydroxybiphenyl with the release of inorganic sulfur. The conversion of dibenzothiophene to 2-hydroxybiphenyl is catalyzed by a multienzyme pathway consisting of two monooxygenases and a desulfinase. The final reaction catalyzed by the desulfinase DszB appears to be the rate limiting step in the pathway); Rhodococcus erythropolis [Gray 1996]
- metabolism (the DBT monooxygenase from Rhodococcus erythropolis D-1 is involved in the first two steps of the 4S pathway. The 4S metabolic pathway catalyzes the sequential conversion of DBT to 2'-hydroxybiphenyl via three enzymes encoded by the dsz operon in several bacterial species); Rhodococcus erythropolis [Guan 2015]
- metabolism (the dibenzothiophene (DBT) desulfurization enzyme system consists of three enzymes: DBT monooxygenase, DBT sulfone monooxygenase, and 2'-hydroxybiphenyl 2-sulfinate desulfinase); Bacillus subtilis [Ohshiro 2009]
- metabolism (the enzyme is involved in the dibenzothiophene desulfurization pathway of Rhodococcus erythropolis strain D-1); Rhodococcus erythropolis [Matsubara 2001]
- metabolism (the enzyme is involved in the dibenzothiophene desulfurizing metabolizing dibenzothiophene to form 2-hydroxybiphenyl without breaking the carbon skeleton, dibenzothiophene desulfurization pathway, overview); Rhodococcus erythropolis [Ohshiro 2002]
- metabolism (the enzyme is involved in the pathway of microbial dibenzothiophene desulfurization, overview); Rhodococcus erythropolis [Izumi 2001]
- physiological function (DszC and DszA catalyze monooxygenation reactions in the desulfurization of dibenzothiophene, both requiring the additional enzyme flavin reductase, which catalyzes the reduction of flavin by NAD(P)H to form reduced flavin); Rhodococcus erythropolis [Ohshiro 2002]
- physiological function (Mycobacterium phlei strain GTIS10 converts dibenzothiophene to 2'-hydroxybiphenyl, determination of metabolites from dibenzothiophene, overview); Mycolicibacterium phlei [Kayser 2002]
- physiological function (flavin reductase or flavin-dependent monooxygenase efficiently couples with the other component in two-component monooxygenases. Coexpression of frb with the DBT-desulfurization genes (bdsABC) from Bacillus subtilis strain WU-S2B is critical for high DBT-desulfurizing ability over a wide temperature range of 20-55°C); Bacillus subtilis [Furuya 2004]
- physiological function (the dibenzothiophene (DBT) monooxygenase DszC, which is the key initiating enzyme in 4S metabolic pathway, catalyzes sequential sulphoxidation reaction of DBT to DBT sulfoxide (DBTO), then DBT sulfone (DBTO2). Residues H391, and D392 directly participate in catalysis. Residues H92, Y96, N129, F161, S163, W205, R282, R370, and H388 are involved in flavin or substrate-binding); Rhodococcus sp. [Liu 2014]
- physiological function (the dibenzothiophene (DBT)-desulfurizing bacterium, Rhodococcus erythropolis D-1, removes sulfur from dibenzothiophene to form 2-hydroxybiphenyl using four enzymes, DszC, DszA, DszB, and flavin reductase); Rhodococcus erythropolis [Matsubara 2001]

References:
[Matsubara 2001] Matsubara, T.; Ohshiro, T.; Nishina, Y.; Izumi, Y. Purification, characterization, and overexpression of flavin reductase involved in dibenzothiophene desulfurization by Rhodococcus erythropolis D-1 (2001), Appl. Environ. Microbiol., 67, 1179-1184.
[Ohshiro 2004] Ohshiro, T.; Yamada, H.; Shimoda, T.; Matsubara, T.; Izumi, Y. Thermostable flavin reductase that couples with dibenzothiophene monooxygenase, from thermophilic Bacillus sp. DSM411: purification, characterization, and gene cloning (2004), Biosci. Biotechnol. Biochem., 68, 1712-1721.
[Duan 2013] Duan, X.; Zhang, L.; Zhou, D.; Ji, K.; Ma, T.; Shui, W.; Li, G.; Li, X. Crystallization and preliminary structural analysis of dibenzothiophene monooxygenase (DszC) from Rhodococcus erythropolis (2013), Acta Crystallogr. Sect. F, 69, 597-601.
[Ohshiro 2002] Ohshiro, T.; Aoi, Y.; Torii, K.; Izumi, Y. Flavin reductase coupling with two monooxygenases involved in dibenzothiophene desulfurization: purification and characterization from a non-desulfurizing bacterium, Paenibacillus polymyxa A-1 (2002), Appl. Microbiol. Biotechnol., 59, 649-657.
[Kayser 2002] Kayser, K.J.; Cleveland, L.; Park, H.S.; Kwak, J.H.; Kolhatkar, A.; Kilbane, J.J. Isolation and characterization of a moderate thermophile, Mycobacterium phlei GTIS10, capable of dibenzothiophene desulfurization (2002), Appl. Microbiol. Biotechnol., 59, 737-745.
[Konishi 2003] Konishi, J.; Ishii, Y.; Onaka, T.; Maruhashi, K. Purification and characterization of the monooxygenase catalyzing sulfur-atom specific oxidation of dibenzothiophene and benzothiophene from the thermophilic bacterium Paenibacillus sp. strain A11-2 (2003), Appl. Microbiol. Biotechnol., 60, 128-133.
[Santos 2006] Santos, S.C.; Alviano, D.S.; Alviano, C.S.; Padula, M.; Leitao, A.C.; Martins, O.B.; Ribeiro, C.M.; Sassaki, M.Y.; Matta, C.P.; Bevilaqua, J.; Sebastian, G.V.; Seldin, L. Characterization of Gordonia sp. strain F.5.25.8 capable of dibenzothiophene desulfurization and carbazole utilization (2006), Appl. Microbiol. Biotechnol., 71, 355-362.
[Xi 1997] Xi, L.; Squires, C.H.; Monticello, D.J.; Childs, J.D. A flavin reductase stimulates DszA and DszC proteins of Rhodococcus erythropolis IGTS8 in vitro (1997), Biochem. Biophys. Res. Commun., 230, 73-75.
[Ishii 2000] Ishii, Y.; Konishi, J.; Okada, H.; Hirasawa, K.; Onaka, T.; Suzuki, M. Operon structure and functional analysis of the genes encoding thermophilic desulfurizing enzymes of Paenibacillus sp. A11-2 (2000), Biochem. Biophys. Res. Commun., 270, 81-88.
[Furuya 2004] Furuya, T.; Takahashi, S.; Ishii, Y.; Kino, K.; Kirimura, K. Cloning of a gene encoding flavin reductase coupling with dibenzothiophene monooxygenase through coexpression screening using indigo production as selective indication (2004), Biochem. Biophys. Res. Commun., 313, 570-575.
[Li 2009] Li, J.; Feng, J.; Li, Q.; Ma, C.; Yu, B.; Gao, C.; Wu, G.; Xu, P. Both FMNH2 and FADH2 can be utilized by the dibenzothiophene monooxygenase from a desulfurizing bacterium Mycobacterium goodii X7B (2009), Biores. Technol., 100, 2594-2599.
[Li 2007] Li, G.Q.; Ma, T.; Li, S.S.; Li, H.; Liang, F.L.; Liu, R.L. Improvement of dibenzothiophene desulfurization activity by removing the gene overlap in the dsz operon (2007), Biosci. Biotechnol. Biochem., 71, 849-854.
[Ohshiro 2009] Ohshiro, T.; Nakura, S.; Ishii, Y.; Kino, K.; Kirimura, K.; Izumi, Y. Novel reactivity of dibenzothiophene monooxygenase from Bacillus subtilis WU-S2B (2009), Biosci. Biotechnol. Biochem., 73, 2128-2130.
[Ohshiro 2000] Ohshiro, T.; Izumi, Y. Purification, characterization and crystallization of enzymes for dibenzothiophene desulfurization (2000), Bioseparation, 9, 185-188.
[Gupta 2007] Gupta, N.; Adhikari, D.K.; Stobdan, T.; Roychoudhury, P.K.; Deb, J.K. Purification of dibenzothiophene monooxygenase from a recombinant Escherichia coli (2007), Biotechnol. Lett., 29, 1465-1468.
[Akhtar 2015] Akhtar, N.; Ghauri, M.; Anwar, M.; Heaphy, S. Phylogenetic characterization and novelty of organic sulphur metabolizing genes of Rhodococcus spp. (Eu-32) (2015), Biotechnol. Lett., 37, 837-847.
[Guan 2015] Guan, L.J.; Lee, W.C.; Wang, S.; Ohshiro, T.; Izumi, Y.; Ohtsuka, J.; Tanokura, M. Crystal structures of apo-DszC and FMN-bound DszC from Rhodococcus erythropolis D-1 (2015), FEBS J., 282, 3126-3135.
[Kobayashi 2000] Kobayashi, M.; Onaka, T.; Ishii, Y.; Konishi, J.; Takaki, M.; Okada, H.; Ohta, Y.; Koizumi, K.; Suzuki, M. Desulfurization of alkylated forms of both dibenzothiophene and benzothiophene by a single bacterial strain (2000), FEMS Microbiol. Lett., 187, 123-126.
[Mohamed 2015] Mohamed, M.El-S.; Al-Yacoub, Z.H.; Vedakumar, J.V. Biocatalytic desulfurization of thiophenic compounds and crude oil by newly isolated bacteria (2015), Front. Microbiol., 6, 112.
[Lei 1996] Lei, B.; Tu, S.C. Gene overexpression, purification, and identification of a desulfurization enzyme from Rhodococcus sp. strain IGTS8 as a sulfide/sulfoxide monooxygenase (1996), J. Bacteriol., 178, 5699-5705.
[Ohshiro 2005] Ohshiro, T.; Ishii, Y.; Matsubara, T.; Ueda, K.; Izumi, Y.; Kino, K.; Kirimura, K. Dibenzothiophene desulfurizing enzymes from moderately thermophilic bacterium Bacillus subtilis WU-S2B: purification, characterization and overexpression (2005), J. Biosci. Bioeng., 100, 266-273.
[Park 2004] Park, H.S.; Kayser, K.J.; Kwak, J.H.; Kilbane, J.J. Heterologous gene expression in Thermus thermophilus: beta-galactosidase, dibenzothiophene monooxygenase, PNB carboxy esterase, 2-aminobiphenyl-2,3-diol dioxygenase, and chloramphenicol acetyl transferase (2004), J. Ind. Microbiol. Biotechnol., 31, 189-197.
[Izumi 2001] Izumi, Y.; Ohshiro, T. Purification and characterization of enzymes involved in desulfurization of dibezothiophene in fossil fuels (2001), J. Mol. Catal. B, 11, 1061-1064.
[Gray 1996] Gray, K.A.; Pogrebinsky, O.S.; Mrachko, G.T.; Xi, L.; Monticello, D.J.; Squires, C.H. Molecular mechanisms of biocatalytic desulfurization of fossil fuels (1996), Nat. Biotechnol., 14, 1705-1709.
[Liu 2014] Liu, S.; Zhang, C.; Su, T.; Wei, T.; Zhu, D.; Wang, K.; Huang, Y.; Dong, Y.; Yin, K.; Xu, S.; Xu, P.; Gu, L. Crystal structure of DszC from Rhodococcus sp. XP at 1.79 A (2014), Proteins, 82, 1708-1720.
[Zhang 2014] Zhang, L.; Duan, X.; Zhou, D.; Dong, Z.; Ji, K.; Meng, W.; Li, G.; Li, X.; Yang, H.; Ma, T.; Rao, Z. Structural insights into the stabilization of active, tetrameric DszC by its C-terminus (2014), Proteins, 82, 2733-2743.